Proposed model for how cAMP‐hydrolyzing PDE inhibitors potentiate statin‐induced cancer cell death
Cyclic AMP‐hydrolyzing phosphodiesterase inhibitors potentiate statin‐induced cancer cell death. Joseph Longo, et al. Mol Oncol. 2020 Oct;14(10):2533-2545. PMC7530792, F5

Proposed model for how cAMP‐hydrolyzing PDE inhibitors potentiate statin‐induced cancer cell death. Compounds that increase intracellular cAMP levels, including PDE inhibitors (e.g., dipyridamole, cilostazol) and forskolin, can sensitize cancer cells to statin‐induced apoptosis. Dipyridamole and cilostazol also inhibit statin‐induced activation of SREBP2 through a cAMP‐independent mechanism, which abrogates the restorative feedback loop of the MVA pathway and further sensitizes cancer cells to statin‐induced apoptosis.

Candidate Homo sapiens genes, from OCR of the figure and alias matching: SREBF2, CAMP
